# SGI-1776
Type: chemical
Organism: Homo sapiens
Identifier: CID:24795070

Targets:
SGI-1776 (chemical) down-regulates PIM (protein family) by chemical inhibition. Other
SGI-1776 (chemical) down-regulates PIM1 by chemical inhibition. Other
SGI-1776 (chemical) down-regulates PIM2 by chemical inhibition. Other
SGI-1776 (chemical) down-regulates PIM3 by chemical inhibition. Other